SLC5A5
Organism: Homo sapiens
Identifier: Q92911
Protein name: Sodium/iodide cotransporter

Regulation collected from pathway and interaction resources:
HHEX (Hematopoietically-expressed homeobox protein HHEX) acts on SLC5A5 [SPIKE; PMID 16854221]
PAX8 (Paired box protein Pax-8) acts on SLC5A5 [SPIKE; PMID 15319451]
Signalling regulators without a cited paper, each activates SLC5A5: PIK3CG [Wang]
Signalling regulators without a cited paper, each inhibits SLC5A5: PTTG1IP [Wang]
PAX8 (Paired box protein Pax-8) induces transcription of SLC5A5 [DoRothEA-A, ExTRI, NTNU.Curated, RegNetwork, SIGNOR, TFactS, TFe, TRED, TRRUST, DoRothEA confidence A; PMID 11573135, 14623893, 14630715, 15961562, 17614769, 18202153, 20667985, 22531031]
CREM (cAMP-responsive element modulator) activates (majority of sources) or inhibits SLC5A5 [ExTRI, GEREDB, TRRUST, DoRothEA confidence D; PMID 18202121, 22510021]
EGR1 (Early growth response protein 1) induces transcription of SLC5A5 [ExTRI, PAZAR, RegNetwork, TRED, DoRothEA confidence A; PMID 21386735, 24647588]
APEX1 (DNA repair nuclease/redox regulator APEX1) induces transcription of SLC5A5 [ExTRI, SIGNOR, TRRUST; PMID 14630715]
BRAF (Serine/threonine-protein kinase B-raf) represses transcription of SLC5A5 [SIGNOR; PMID 19861538]
CREB1 (Cyclic AMP-responsive element-binding protein 1) induces transcription of SLC5A5 [RegNetwork, SIGNOR, TRED, DoRothEA confidence D; PMID 34751390]
HHEX (Hematopoietically-expressed homeobox protein HHEX) induces transcription of SLC5A5 [ExTRI, TRRUST, DoRothEA confidence D; PMID 16854221]
PPARG (Peroxisome proliferator-activated receptor gamma) induces transcription of SLC5A5 [TRRUST, DoRothEA confidence D; PMID 17614769]
SMAD3 (SMAD family member 3) represses transcription of SLC5A5 [ExTRI, NTNU.Curated, TFactS; PMID 14623893]
TSHB (Thyrotropin subunit beta) induces transcription of SLC5A5 [SIGNOR; PMID 14623893]

Intercellular roles and location: cell surface, extracellular, intracellular, plasma membrane, receptor, transmembrane, transporter
SIGNOR pathways: Thyroid Hormone Metabolism; Thyroid cancer
NetPath pathways: Epidermal growth factor receptor (EGFR)